Reaction: H+ + NADPH + Duroquinone <-> NADP+ + Duroquinol (SABIO-RK)
MetaNetX Reaction: MNXR129423

Bos taurus: prostaglandin-F synthase (EC 1.1.1.188), AKR1C3 (P52897). Source: Purification and characterization of prostaglandin F synthase from bovine liver (PMID 1605628).
  - H+ + Duroquinone + NADPH => NADP+ + Duroquinol; tissue liver; Vmax 9e-07 mol s^-1 g^-1, concentration(NADPH) 0.0005 M, concentration(Duroquinone) 0 to 0.0005 M
Rattus norvegicus: 3alpha-hydroxysteroid dehydrogenase (B-specific) (EC 1.1.1.50). Source: Purification and properties of a 3 alpha-hydroxysteroid dehydrogenase of rat liver cytosol and its inhibition by anti-inflammatory drugs (PMID 6435601).
  - H+ + Duroquinone + NADPH => NADP+ + Duroquinol; tissue liver; concentration(NADPH) 0.00018 M, specific enz. activity 4.333e-07 mol s^-1 g^-1, concentration(Duroquinone) 4e-05 M